Curated chemical-gene interactions, Comparative Toxicogenomics Database
Organism: Rattus norvegicus

The compound results in increased expression of protein alternative form:
- Pdyn (PMID 16343768)

Interactions in context:
- the compound affects the reaction [Enkephalin, Ala(2)-MePhe(4)-Gly(5)- binds to OPRM1 protein] (PMID 19800397)

Compound: Oxymorphone (MeSH D010111)
